A KEGG ortholog group

Functional classification:
  KEGG Orthology (KO) > Not Included in Pathway or Brite > Unclassified: metabolism > Enzymes with EC numbers
  Enzymes > 2. Transferases > 2.1  Transferring one-carbon groups > 2.1.1  Methyltransferases > 2.1.1.77  this ortholog

This ortholog is protein-L-isoaspartate(D-aspartate) O-methyltransferase.
KEGG ortholog K00573
Symbol: pcm
EC: 2.1.1.77

Genes in model organisms:
  Homo sapiens (human): PCMT1
  Mus musculus (house mouse): Pcmt1
  Drosophila melanogaster (fruit fly): Pcmt
  Caenorhabditis elegans (nematode): pcm-1
  Arabidopsis thaliana (thale cress): PIMT1, PIMT2
  Escherichia coli K-12 MG1655: pcm
  Rattus norvegicus (rat): Pcmt1
  Danio rerio (zebrafish): pcmt1, pcmtl
  Schizosaccharomyces pombe (fission yeast): pcm2
  Oryza sativa japonica (Japanese rice): 4336186, 4346293
  Pseudomonas aeruginosa PAO1: pcm

Cross-references:
  COG: COG2518
  GO: 0004719

References:
  O'Connor MB et al. Structural organization and developmental expression of the protein isoaspartyl methyltransferase gene from Drosophila melanogaster. Insect Biochem Mol Biol 27:49-54 (1997) PMID:9061928
  Smith CD et al. Crystal structure of human L-isoaspartyl-O-methyl-transferase with S-adenosyl homocysteine at 1.6-A resolution and modeling of an isoaspartyl-containing peptide at the active site. Protein Sci 11:625-35 (2002) doi:10.1110/ps.37802
